A biochemical reaction

[Equation]
Pyruvate + (R)-2-Hydroxyglutarate <=> (R)-Lactate + 2-Oxoglutarate

[Compounds]
  Pyruvate (C00022, C3H4O3)
  2-Oxoglutarate (C00026, C5H6O5)
  (R)-Lactate (C00256, C3H6O3)
  (R)-2-Hydroxyglutarate (C01087, C5H8O5)

[Substrate-product pairs]
  Pyruvate / (R)-Lactate (RC00044)

[Pathways]
  Pyruvate metabolism (map00620)
  Metabolic pathways (map01100)

The reaction described above: (R)-2-hydroxyglutarate:pyruvate oxidoreductase [(R)-lactate-forming]
KEGG reaction R11593

[Enzymes]
  (R)-2-hydroxyglutarate---pyruvate transhydrogenase (EC 1.1.99.40)

[Orthologs]
  (R)-2-hydroxyglutarate---pyruvate transhydrogenase (DLD3, K21618): budding yeast DLD2, DLD3
